Adamts3 (MGI:MGI:3045353)
Organism: Mus musculus
Type: Gene Ontology causal activity model

Annotated activities:
- Adamts3 acts causally upstream of or within protein processing [PMID 16556917]
- Adamts3 has peptidase activity [PMID 16556917]